Acitretin Predicted Metabolism Pathway new (PW175961)

Organism: Homo sapiens
Category: Metabolic

Description:
Metabolites of Acitretin are predicted with biotransformer.

Proteins:
Cytochrome P450 3A4 (CYP3A4, P08684)

Compounds and other labels in the diagram:
Acitretin; Liver

References:
PMID 35536252